sens (senseless) (part 1 of 2)
Drosophila melanogaster, DroID transcription factor to gene interactions

Targets from modENCODE-24-JAN-11 (6732):
oaf, SmD2, Chchd3, Pdh, UbcE2M, CG1603, CG5112, nopo, CG13962, CG31195, spab, Dpm2, cag, CG2736, upd1, Syngr, CG7655, numb, ldbr, Or23a, CG12112, CG14561, Or85c, CG32100, Obp99b,
Sin3A, SIDL, cpa, Kmn1, Mic26-27, Gbp2, kuz, sei, Ir100a, gprs, CG6340, KLHL18, CG33331, Sox14, gammaCOP, CG10466, CG31693, sens-2, CG6928, fz, Elba2, CG11975, CG31131, Sox102F, pzg,
CG4318, Roc1b, alpha-Est7, tw, Set2, Ltn1, CG30440, en, Pcd, CG1907, Git, CG15601, otk2, CG7872, Dhfr, Orc5, Acsx2, Vps24, CG13692, PSMG1, GstT4, CG3251, CG5149, CkIIalpha-i3, Pex7,
KP78b, Cog6, Hmgs, c11.1, Btk, Hrd3, Bruce, kud, Wnt2, CG10347, pico, Polr3K, Chs2, MED16, CG12155, Rad1, FBgn0039177, Frmd5, GlcAT-S, Cyp6d5, Gr63a, Scr, z, CG3907, Rcd2,
GABPI, Pvf3, Act42A, CG9346, CG17097, CG13871, ergic53, MBD-R2, Rdh1, CaBP1, Cep164, psidin, Wbp2, CG9018, Ugt316A1, UQCR-6.4, MED28, Acat2, ACOX1, CG31231, Sfp84E, CG15283, CG11360, CG11912, phr,
CG15435, CG8237, sti, Muc30E, sigmar, Rpp14b, Strn-Mlck, FBgn0262720, mRpL24, Rm62, CG3706, CG13159, Plc21C, Jarid2, Ubc87F, Uev1A, Hou, CG15643, PNUTS, ND-75, mRpL48, CG32812, CG8064, run, DCP1,
RpL37-1, clos, CG7536, Tnpo, glu, FBgn0035411, CG11529, mRpS23, CG13151, heph, CG6565, CG8031, Ahcy, Dhc64C, CG11414, CG15536, CG8206, Baldspot, CG7255, Pbgs, Drep2, CG3618, Liprin-alpha, rumi, Trm1,
CG14866, Vhl, CG7544, Pms2, Ntf-2r, Cpr60D, CG8679, fidipidine, CG7518, Cdk9, FBgn0024332, FBgn0030294, par-1, CG8319, CG42245, BEAF-32, CG18581, uzip, mthl1, wda, Sgs1, Meics, PTPMT1, Sgsh, COX7B,
ind, CG33144, FBgn0033075, CtsK2, CG4975, CG34355, Ak2, Nubp2, CG7692, CG11417, caps, Trissin, Adi1, OtopLa, RpL7A, PCNA2, CG14829, RanBPM, CG4593, CG3734, CG34459, CG9752, ctrip, CG4025, GAPsec,
CG32461, CG32298, CG31922, S6k, Atg6, CG7789, Csk, CG30160, RnrS, Fad2, Wdr82, Bap55, Mettl4, cmet, CG4293, CG11899, CG17648, nwk, Prp18, CG4565, bbx, Hsc70-4, CG5863, ClpX, scf,
spag, fbl, pyd, Trm7-32, Vdup1, Nurf-38, Bulli, CG13137, Orc4, CG6034, CG32409, Cfp1, CG5033, Ir94b, CG14545, veil, CG5810, Elp2, CG18335, CG6685, cuff, Acadvl, FBgn0041203, CG17343, salr,
CG14868, Tfb1, crb, Usp30, CG9986, Slu7, rept, CG3841, ana1, CG34228, tna, Brms1, CG13920, CG7137, fra, Gnmt, CG32554, CG15443, Coa8, m-cup, FBgn0052226, Pisd, Dlg5, PIG-P, ago,
fend, alt, crol, KdelR, ewg, CG17777, jing, otp, Uba5, eIF1A, CG1827, l(1)10Bb, Rab8, Mkp, CycD, Glys, eIF1, Nsf2, CG6912, E(Pc), Sry-delta, CG12299, GatC, Acox57D-p, lbe,
CG3165, Jra, Manf, CG6550, Cerk, CG42558, Prosalpha3, Pex3, CG34447, icln, CG14721, CG18808, CG6330, Cyp6a8, AIMP3, robo1, CG15014, CG12539, Fadd, Lamtor4, CG14400, CG31156, udt, CG32708, ND-19,
Golgin104, CG4098, bora, CG1416, Pngl, ppk3, CG42382, FBgn0262742, CG14326, Sas10, CG9588, dan, CG6425, CG17746, TTLL15, CG16865, Dll, CG9300, CG5504, CG14054, CG7519, CG34208, CG5274, ver, CG30389,
e(y)2, CG32813, PNPase, Send2, pygo, CG10336, SNRPG, NELF-B, Mcm5, Gr47b, Bgb, Elys, ida, Naa15-16, mRpS25, Hydr2, TpnC25D, TSG101, CG4676, CG6179, CG14186, LPCAT, FBgn0033342, phtf, sws,
ash1, CG3104, Dgat2, CG31211, Tina-1, CG33116, rdgBbeta, Pfk, Hrs, GPHR, Las, Prosbeta6, CG13334, CG17186, CG4751, CG4849, ex, CG43693, Taf12, unpg, CG15742, rau, mbt, Lsp2, CysRS,
CG13436, CG12025, Nup98-96, wek, Tsp26A, Charon, Rh5, CG17036, CG8372, sip2, ATP7, CG15343, CG18081, CG12659, Afti, GCS1, mthl8, Psf3, CG3500, LManV, CG14613, Ptr, kst, CG31244, dgt3,
Lmx1a, RpS14b, Rab6, CG9799, CG14383, CG8765, CG8839, GAA1, CG13625, Abd-B, CG33012, CG15254, CG7542, Cyp6d4, CG8389, MFS15, Pep, CG5850, FBgn0031821, Sras, strat, CG3597, CG6569, CG7298, Bem46,
Wdr62, Ir92a, Vha100-1, CG18766, qless, mthl4, Ugt303B2, Ski6, vsg, Mettl14, fd96Ca, Ns4, AIMP1, CG14811, wol, Prx6c, TAF1C-like, puml, pita, ssx, CG44774, ClC-c, Mob4, CG5439, MagR,
CG13675, schlank, coro, CG18749, PIG-A, Taf11, Apc2, CG2608, CG14427, AOX4, Pka-R2, Cdc27, CG7791, Try29F, CG5078, CG8774, sowah, Ser, CG18853, STUB1, unc-5, CheB42a, Sec10, CG10435, Dpy-30L1,
pod1, Ccm3, SuUR, zfh1, CG30037, CG17129, Sgt1, Hsdl2, Syb, hdm, CG12877, CG17118, CG14322, Mtr3, CG11741, MRG15, CG6686, l(2)k09022, Membrin, CG30109, ABCB7, CG15599, Cpr67B, kibra, CG5808,
CG18605, Ctl2, siz, Ama, CG17652, Snx16, CG5065, CG14204, MED24, CG16786, CG4199, His3.3B, EndoG, kto, E(spl)m8-HLH, sloth1, CG8004, CG4045, CG11398, Rca1, Atxn7, Muc4B, Dpm3, Pef, GstE10,
kra, Der-1, RpL6, Den1, CG18094, heix, bic, sloth2, CG12986, Gpdh1, Lst8, CG11168, Nt5b, Ufc1, FBgn0022246, Ddx1, CG9593, l(2)efl, Ykt6, CG15332, CG31710, roh, eRF3, CG34409, to,
Trax, CG13887, inv, Art4, Vrp1, mbm, CG10274, Tmem63, Gart, scny, RpS27, CG17996, Pfdn4, Patr-1, Nelf-E, lmgB, CG33169, mei-38, melt, CG3631, spdi, Polr3A, sol, CG17361, Arfrp1,
CG8321, Spn55B, Nhe3, slp2, CG30414, CG8547, CR30409, Syx16, Spc105R, CG7164, ric8a, Roc2, CG5721, Cdk12, ND-PDSW, Atg14, Klp3A, p53, FBgn0000054, mRpL42, CG8414, CG6398, tilB, CG3448, CG34404,
hrg, nrv2, Obp59a, CG9240, stx, Med, CG3546, CG5849, Rlb1, CG9839, wech, SA1, CG4554, FBgn0011241, CG3702, CG12106, robo2, CG6414, CG3566, CycJ, Ir60b, Ack-like, comm2, Srp54, out,
CG9853, Nup37, Agxt, mRpL16, CG8089, tst, CG30379, ND-B14.7, CG7083, Sec63, Hsp67Bc, Lim1, CG9795, CG31404, Ppat-Dpck, CG8531, ppk29, SH3PX1, neo, CG32856, amd, ATPsynG, Use1, agt, Gmppb,
CG11269, Cph, Mcm7, velo, PGRP-SA, Ccdc58, E(spl)mdelta-HLH, FBgn0015324, sl, tplus3b, ebd1, CG1703, Rpn9, Seipin, DMAP1, CG14543, Past1, CG6999, CG3358, comr, Cbl, Obp56d, CycB, CG11369, Ssb-c31a,
CG10809, HP6, CG16903, CG8509, Amyrel, bin3, CG5276, CG5377, Urod, lncRNA:CR32652, ppk19, CG6195, Ctf4, FBgn0031842, CG10194, AGO1, CG5674, CG4872, CG10265, Kcmf1, H15, RpS15, CG13894, Tgi, shg,
CG9933, CG9667, mRpL18, BBS4, CG3156, eIF3g1, CG2812, Bap111, mirr, GXIVsPLA2, caup, Kap3, CG16863, ppk21, aay, Swt1, ATP8A, Pfdn5, emp, RPA1, Nse1, Ras85D, CG11141, CG18281, RpS20,
Pka-C1, Taf7, beta-PheRS, RpL10Ab, Dysb, mus81, CG7685, Adsl, ATPsynD, mRpL30, Camp, CCT1, CG14219, Kebab, Nost, CycH, CG3625, APC4, Gapdh2, CG10669, CG9784, CG33178, CG3527, FBgn0031912, Cpr72Ea,
Blos1, Lnpk, CG33017, spt4, CG9826, CG15570, CG3437, CG5592, CG2875, CG7824, Cdep, Taf8, GalT1, MED14, RpS25, Dyb, Amun, l(1)G0004, l(3)psg2, sm, viaf, pug, Dhrs4, Dhdds, CG11825,
CG9281, CG17841, Acbp1, Krn, CG31917, CG14683, CG15533, Bub1, Spn28Da, Adar, Plap, CG5002, Taf10b, Mi-2, CG4558, CG32344, CG32712, Nop60B, Wdr81, CG17778, Nf1, pix, Doc3, cdi, RhoBTB,
CG10973, Nxf3, CG31097, Mgat1, CG12945, TfIIA-S, Arl2, CG14194, TfIIS, Nup358, Vps15, FRG1, Mst36Fb, CG4617, Rme-8, Cyp6u1, Axn, otk, CG1116, Nop10, CG5961, Tm1, CG13409, mal, CG14864,
JMJD4, CG3918, Start1, Hyls1, msn, spict, Echs1, mRpL44, FBgn0261353, CG32939, CG17633, Trs33, mRRF2, Cdk4, Ugt305A1, CG14253, scpr-A, CG1307, Cbp80, MAN1, CG10904, Clp, Zip89B, eIF4EHP, CG17219,
Cen, stwl, Taf10, Con, LSm1, Oatp58Db, kz, CG8507, CG15514, CG11878, CG9021, CG31174, CG11309, Cp7Fc, Galphaq, RpS26, LanB2, CG3792, dre4, CG3679, dpr20, p24-1, eIF3m, Uros2, CG11997,
FBgn0053251, ftz, CG7215, CG31021, Nedd4, CG34435, CG11109, or, Sema2a, CG31926, Arp5, Karybeta3, CG14480, RhoGAP93B, hang, cora, CG12133, bi, hfw, Ssadh, Vang, Ras64B, mRpL35, GCS2alpha, CG1792,
CG17776, Ubc6, CG5116, eIF2beta, AIMP2, CG8010, CG1575, gt, pcm, Ubi-p5E, Pp1alpha-96A, CG11180, CCT2, CG7970, SCCRO4, CG4757, ocn, DnaJ-1, CG7239, Sec15, CG11149, Cka, CG14439, Kr-h2, rngo,
MKP-4, Coop, CG3434, FBgn0033359, Atet, lwr, CG31928, CG32638, CG8952, CG14020, Nup50, RpL7, Pex19, Kots, RalGPS, capt, CG4611, Gnpnat, CG12237, angel, FBgn0030170, Acph-1, laf, kdn, CG7742,
gukh, CG17672, CG4743, baf, RpS23, Sas-4, Ptpmeg2, CG33230, CG3687, PGAP2, CG31245, hay, CG14913, CG12822, mRpL17, CG2712, sub, CG3927, eff, Asap, CG42342, CG13096, CG13223, Ucp4A, Zip48C,
FBgn0259234, Trx2, ph-p, CG3091, mid, Tengl2, pbl, CG34210, RpS6, CG9705, TAF1B, Eps-15, fj, Naxe, CG14855, Sws1, CG10307, CG12010, gom, CG1231, CG13175, mRpS10, Pgls, NAT1, CG14589,
CG7914, Hr96, CG12496, Sec5, Prosbeta4R2, CG8152, CG16710, ptc, Jwa, Bace, Alh, Coprox, Alms1a, g, Arp3, Rpn12, brn, CG13028, asrij, CG4022, CG15073, CG3999, Pex14, CG1965, Uba2,
Grx5, CG15317, CG17141, CG15710, Mettl2, Pkn, Gtpx, cbt, Taf5, mRpS18C, CG3176, CG6729, CG6073, l(2)gd1, mthl5, kraken, geko, ck, CG30380, Mvl, CG14234, CG11367, CG8545, ox, Tsr1,
Mlc-c, CG11617, vvl, CG31189, CG6052, mr, Mcm2, Nacalpha, CG2909, CG33095, CkIIbeta, Tti1, CG9263, Apc, tyf, CCT3, Ugt37C1, tud, CG5080, CG17027, DIP2, Tfb5, Scsalpha2, Fic, Prx6b,
RpL37A, CG7194, RpL18A, VhaAC45, JMJD5, dgt6, PH4alphaEFB, CG31550, HDAC1, Nle, p, CG12081, CG4041, CG14182, CG33128, CG4278, CG16898, CG31219, Golgin245, Pex5, Mat89Ba, Dgp-1, Mov10, Ppt1, CR17024,
fzy, Rab32, gbb, ro, CG14684, VhaAC39-2, CG7810, PHDP, Epp, CG8788, CG12229, CG4281, CG13078, Rab2, asRNA:CR17025, CG31637, Lhr, CG9662, Cda5, FASN1, fz3, CG17568, vri, CG7924, CG9222,
CG15237, Eogt, CG9436, CG42588, trbd, eEF1alpha2, beta3GalTII, Set, Boot, Pp2B-14D, FBgn0050007, CG6171, sofe, CG32281, CG13501, BBS1, Fit2, Snm1, Cpr100A, CG14562, CG12128, E(spl)m6-BFM, CG13398, His2Av, VhaM9.7-a,
kuk, Gem4c, CG33306, Ns3, JIL-1, CG2519, CG16868, DCTN5-p25, CG31510, COX5A, TMEM216, edin, BHD, CG9590, CG1090, CG10357, Lint-O, CG6484, CG11123, elm, CAH8, Glut4EF, pyx, CG31496, mRpL27,
Rx, fand, tex, CG15877, CG9302, CG14710, sc, Sec3, CG13983, CG12107, Eaf6, ninaA, CG31251, CG12991, MED22, CG15208, PEK, CG14352, Prosbeta2R2, GIIIspla2, Srlp, Pif1A, PVRAP, CG30096, Sf3a1,
CG10337, CG14609, CG15482, CG18765, Lkb1, CG2126, hid, qkr58E-1, Arf1, lilli, CG32820, CG13032, CG1542, CG32579, CG13177, Fas2, CG13300, CG13919, D19A, CG4949, CG13319, AsnS, CG4017, Qsox3, CG5781,
CG11892, rod, CG13694, rec, Prosalpha6T, dpr2, Nprl3, CG12093, CtsL1, CG14110, CG11755, Tango4, bol, CG12814, CG4984, ECSIT, Taf4, Alg7, Kap-alpha3, CG4880, Gs1l, pea, CG13813, cm, CG11570,
CG11756, CG32137, CG33919, Sik3, FBgn0010812, Rab21, Als2, ste24c, RpL13A, Clbn, kni, Cyt-c1, ThrRS, yki, Cog1, Zir, Polr1F, Sarm, Gr59d, CG3589, Naa80, Ntf-2, LManI, TotF, Ufd1,
CG3984, Hpf1, CG13081, Gr61a, Tssk, kappaB-Ras, CG3356, fab1, CG8379, tef, CG6878, scramb1, ubl, Prosalpha1R, Pink1, Naa60, Nup54, Mccc1, Larp4B, Fer1HCH, Cdc23, Khc, CG33695, pcx, Bub3,
Pxd, EMC6, rg, fd3F, Atac1, Cpr97Eb, Prp4k, Prosalpha7, kat80, Or46a, CG31223, E2f2, Mvk, Nmnat, CG4631, Rsbp15, CG11655, l(2)k09913, Txl, put, CG8850, CG18609, CG15386, CG5787, mav,
wun, CG15880, cin, TBC1d7, AhcyL2, Taf6, Rpt5, Pym, Lasp, CG15025, CG10098, porin, Atac2, CG17325, Arl6, JMJD6, sotv, HisRS, dco, Amt, Qsox1, bam, CG4646, drosha, ENGase,
f, CG34180, CR31054, Vps50, Liprin-beta, CG6927, CG3609, Mes2, CG9132, tefu, Rab27, bug, CG17328, Nepl10, rogdi, Usp47, RabX1, CG8892, car, CG13001, CG11951, CG10340, CG31948, HSPC300, CG7523,
Ccz1, Nup154, l(3)neo38, Srrm234, Diap2, Prx5, FBgn0038052, beta4GalT7, phol, CG5910, Nuf2, Dap160, Epg5, Dhod, Hat1, CG2211, CG34051, eEF1beta, Kdsr, Mob2, LSm3, PolrMT, CG9578, sdt, Hcs,
CG15429, CG14221, RpS13, Rat1, jhamt, CG6602, mRpS9, Slik, CG9147, CG12480, Det, CG9289, CG6276, frj, Shc, Pmm2, Drak, larp, CG7632, lectin-21Ca, CG32163, DCAF12, CG10375, Tbcd, CG12096,
Syx8, Arp6, CG2182, RpS24, Golgin97, mus304, Hira, Ude, Bcs1, Rpt1, CG2617, Pfrx, Hex-C, Ssl2, Cyt-c1L, CG17562, CG31109, spn-F, His3.3A, CG11474, drongo, CG7011, CG12209, CG33228, RpL36,
fd96Cb, CG33770, grsm, osi, pio, CG31301, Gmer, CG14763, stas, CG15891, Pif1, Vps36, CG34174, lsn, Abi, CG7601, Syt14, CR30374, Oatp33Ea, CG15169, CG4734, Ref2, Mdh2, FeCH, tth,
NdufV3, egg, Dus3, Spt6, FBgn0022772, FBgn0262735, IPIP, CG17078, rho-4, Taf13, RabGGTa, Iru, CG14818, CG34442, CG16972, CG34248, CG31717, Rrp1, Teh2, RpS9, Aptx, Vps52, iotaTry, AP-1sigma, Phf7,
CG43367, jvl, GstE13, Pgant35A, CG12863, CG13807, Kap-alpha1, Oseg5, Oga, Rbcn-3B, Rok, RhoGAP54D, CG10909, pyr, yrt, bgcn, CG9231, Ugt37A2, Alas, CG15035, Nup62, CG8320, Mrtf, Xrcc2, RpLP0,
Polr2E, Lpt, alpha-Man-Ib, RpL9, twe, amn, Arf6, Tango11, Cdc45, Exo70, CG42238, CG8260, Ir75c, Bug22, cnc, Fs(2)Ket, MED10, SLIRP2, CG8326, CG8851, CG17637, CG8176, CG10011, CG32121, CG10616,
Pfdn6, CG9150, CG7182, RpL14, CG5478, PK1-R, Sema1b, tamo, cni, CG3368, Trf4-1, Rcd-1, AANATL2, obe, FBgn0004009, CG2278, ppk11, Fibp, CG3634, CG14450, CG15625, CG12057, CG34057, cac, Dis3l2,
Strump, Lpin, CG15022, CG4238, promL, eIF4E5, CG7379, Cnb, bel, CG7094, ecd, PheRS-m, CG18549, ATPsynB, mRpS26, CDase, Ir94f, thoc7, CG14671, CG7829, CG1888, nab, Pat1, emei, Drsl1,
CG12948, mRpL49, Acbp5, Hrb27C, bru3, cactin, Tmem131, Ir68b, FBgn0032679, MFS10, Gpo1, Ucp4C, CG5543, CG13321, Srp72, ND-20, net, nesd, rdx, GstE4, scrib, CG32225, Doa, CG13220, Stat92E,
CG42487, l(2)05714, Ugt35D1, skl, cer, Cdc50, Not1, syd, Lsm12a, CG11857, CG31224, HDAC11, Cap-H2, Phae1, Boh1, Tpr2, CG2124, milt, N, CG7342, CG17359, OstDelta, Blos2, CG8915, can,
CG34117, Vha100-3, p115, Pka-R1, RpLP0-like, mts, bdg, CG15861, CG16772, CG42305, Tapdelta, sphinx1, FBgn0003887, ncd, CG3700, hyd, Idgf3, Nadk1a, FBgn0260460, CG3534, fan, CG8366, drl, l(3)mbt, CG1622,
dia, Scox, mim, nvy, HIPP1, Alg10, pnut, Rcd5, udd, CG4455, CG11583, Pgi, Pop4, TwdlX, srp, CG15201, Rrp5, CG8149, CG1103, rt, CG1486, Dpit47, Usp10, mars, Tango6,
CG14650, CG9316, CG30357, Zpr1, Ent2, gammaSnap1, PGAP3, ph-d, tbrd-1, CG33136, Rpt6, CG3632, bys, CG42568, CrebA, Mkrn1, Usp8, Dph2, EMC4, CG9286, TfIIA-L, RpLP1, CG9902, Cap-G, l(2)37Bb,
Act87E, obst-H, CG31875, Dnaaf3, Sfmbt, unk, Tmlh, Dhpr, CG4282, Tsp42Ee, Dab, Ptth, veli, Pex1, Grl62c, CG13016, CG5056, trk, CG10877, Alg9, CG14312, Usp39, FBgn0029082, Nnf1a, CG14227,
fz2, Hsepi, Dek, FBgn0026753, FBgn0259700, CG14207, wac, Egm, DNAlig1, mRpL52, tral, CG10077, PIG-G, CG14657, C15, RpL3, Dora, CG42336, Mical, CG4537, CAH4, Taf1, CG18178, Polr2H, Uvrag,
Grl43a, Asator, RpS29, ebd2, CG14401, CG13088, l(2)34Fd, CG33474, Gbs-70E, chas, CG9356, slim, Mtpalpha, Vps13, CG34140, rgr, VhaPPA1-1, Gr22a, Vps51, RfC3, CG13299, CG4332, tll, Hap40, Vps45,
CG42379, CG31230, fs(1)N, Tmtc3, CG6923, PTP-ER, Hdc, Lsd-1, Zasp52, ppk20, Tgt, Etfb, Tbcb, DCTN6-p27, Rrp6, Abp1, CG5746, fh, cal1, CG18870, Fur2, CG42553, Gr59a, Iris, Snx21,
CG9953, CG14641, RpL13, CG11808, Hydr1, Prosbeta4, CG31908, CG3698, mRRF1, Jasper, CG4887, Polr3E, BuGZ, Rpt2, Pitslre, spas, CG34458, CG3556, enok, Ifrd1, fry, Prosbeta1, YL-1, flw, spdo,
Cox11, CG14695, NijC, CG11342, hiw, GstD2, POLDIP2, CG12129, CG14286, Osbp, CG9727, HBS1, Drat, CG42375, CG8813, Edc3, CG5614, CG42271, CG34408, CG3788, Cpr65Ea, Tmem18, CG17380, CG4896, CG12825,
ase, CG31360, Tmep, trsn, ea, Trl, Su(dx), CG3803, Pabp2, Est-P, Hsp70Bc, CG34315, Trap1, CG2321, Neu2, cta, Pask, CG1227, CG18675, Cpr35B, Alg12, CG18598, Rab3GAP1, lbk, Exd2,
Pp1-87B, CG34130, Hsp70Ab, Reps, Rpn6, CG9133, dah, CG6023, CG4074, l(2)k01209, okr, E(spl)mgamma-HLH, CG5653, CG1582, CG3408, SmD3, miple2, Iml1, Hsp27, CG7886, Ac3, ohgt, CG3909, UK114, CG34124,
CG15715, FBgn0028974, CG34250, CG7755, antr, CG18048, CG10864, zld, Sec24AB, CG1951, CG32107, CG12099, mbc, Syx13, Trf, Ugt317A1, CG5823, CG14893, eRF1, CG10418, CycG, CG14711, mtd, CG32221, Cpsf73,
Rpn7, FBgn0035987, Gr23a, Ir75b, CG12325, mad2, CG3021, Cdc42, BobA, CG1602, Brd8, CG13326, NaPi-T, CG14220, kune, lds, CG6813, Vps53, r-l, CG13898, CG4364, CG3407, wun2, CG14968, Pfdn2,
Sse, Gcna, Map205, GatB, Chc, WASp, Pus7, CG6678, ClpP, pira, eIF4E6, Cdc16, CG33985, Drsl6, Oatp74D, rhi, Pbp49, CG5339, Odj, Rox8, CG10338, CG32187, CG10959, CG15084, NKAIN,
CG5500, RYa-R, teq, Usp1, lic, CG13390, abs, vih, Rhau, Nprl2, CG13893, CG17145, CG33286, Rae1, CG11436, Coq3, ash2, CG1428, Nap1, CG11158, CG30094, Mkp3, lute, CG6961, CCDC53,
Mpv17, Nnp-1, nub, CG10939, Opbp, FBgn0036546, Fpps, eIF2A, CG33096, RpL23A, CG16953, Rpn10, CG5281, CG14778, pn, GluRS-m, Tomosyn, Nmdmc, CG32182, moi, tbrd-2, CG32276, Fbp2, Lis-1, SMC6,
Atg18b, ND-B22, ihog, yellow-d2, EndoGI, CG4036, didum, CG13481, T48, mldr, vls, CG15059, gammaTub23C, betaggt-I, CG15468, TfAP-2, CG10171, Ance-5, eIF3b, mei-P26, OS9, Tasp1, Tdrd3, mRpL40, CG6830,
Tango10, Spt, prod, rib, dpa, Stt3B, Ubqn, fz4, CG8306, CG2767, CG32857, ND-B14, CG13373, CG10747, Rab4, RpS11, Mgat2, eIF3k, bur, mTerf5, atl, RhoGAP16F, CG4452, PolG2, CG12581,
Sk2, Usp2, mRpL38, AspRS, CG11456, CG32655, stc, gd, Prp40, CG11771, CG32152, CG8993, CG42266, Clk, CG14339, Dip-C, Klp67A, CG17754, l(1)G0020, CG8635, FBgn0000409, CG5516, CG30001, Pgd, FIG4,
Smu1, CG15912, jb, CG17221, CG13247, CG12576, Or85f, CG12091, rux, asl, trus, CG11403, Slbp, Tgs1, Coq6, MED9, Hyccin, EMC3, tacc, CG16904, Upf3, CG15905, SF2, FBgn0032359, rswl,
btn, wgn, PolD1, Pdha, Su(Tpl), parvin, CG10898, CG12448, Sec71, kn, CG12713, CG8642, FBgn0267912, msl-3, mip130, Zfrp8, Lrpprc2, Nulp1, Nf-YB, CG7879, CG1943, Exo84, CG42306, Adck1, CG15892,
FBgn0259704, Rab11, PolQ, CG12783, l(3)04053, CG34224, CG16717, rdog, Mybbp1A, CG8818, CG17593, Nbr, FBgn0031308, GlcT, CG32686, CG1910, CG4325, Reepl1, SmE, CG5510, Nhe1, msps, AP-2sigma, Tps1, CG11902,
mahj, Cyp6a22, Veneno, Dera, CG6621, gsb-n, CG12746, grn, ebi, CG14230, Atg7, Chi, Wnt6, Pus1, CG1544, CG9630, PIG-N, PIG-B, CG32320, CtsL3, bif, asRNA:CR42254, CG3529, Cyp1, CG12288,
dos, CG7506, CG42554, CG33229, CG11381, mRpL34, bon, NP15.6, Stoml2, CG33965, pb, REG, Tace, CG30020, Gyc76C, CG5180, Gdi, shakB, CG9837, Nlp, Nepl9, Gr89a, CG4645, CG10576, Atat,
Cwc25, lva, CG12851, Gr94a, CG7600, Mpc1, Cdk2, Prp31, CG8578, Dfd, mRpL21, CG12974, EcR, corolla, CG13083, CG14434, CG2063, CG10628, dgt2, Zif, INPP5E, CG34008, Pdhb, CG4161, CG9581,
Cog2, uri, CG33679, SmB, COX7AL2, Nt5a, CG11333, Pgm1, Calr, Sqor, Ssu72, CG31729, WDR79, Polr2F, CG17192, Sh3beta, RpL30, CG43980, Bap60, ac, Kdm2, CG1998, Gbeta76C, CG15543, CG32262,
Rga, MCTS1, CG5174, eEF1delta, Mrp4, CG32069, Acp26Aa, CG3776, pasha, Nepl12, CG32573, LS2, Clic, CG32809, CG42685, CG32987, cmpy, CG34376, CG32301, Chrac-14, snf, CG5126, pelo, CG11608, cav,
chm, sn, kay, D19B, E(spl)mbeta-HLH, v, insv, CG5131, CG33969, PolD3, shot, Klp64D, Rack1, Mettl3, CG11357, GstE6, mRpS18B, ND-SGDH, Polr1B, Or65b, CG3655, Dph1, anox, CG1663, CG3065,
Uch, Upf1, Nup44A, CG8036, Psf2, CG14511, CG13949, CG14767, lectin-24Db, Brca2, Poc1, CG6983, LTV1, PpN58A, CG1314, Ubc10, eIF3l, ItgaPS5, Ptp10D, Lsm10, MESK4, alpha-Est10, Ranbp16, Nup93-2, RpL34a,
CG2217, Hsp70Bbb, Dref, sgg, CG10660, Smg5, Alms1b, p38c, Rpn2, Mat1, CG4511, Mfap1, CG10163, nsl1, Doc2, CG6094, CG30015, Rpn1, Nmda1, PolE1, JhI-21, CG8939, CG5003, CG14834, Der-2,
CG5327, CG8526, eIF6, CG4194, CG8441, Spindly, Rb97D, Pgant7, CG16935, mle, CG1172, Alg14, arm, CG4186, NSD, Itpr, CG7768, tapas, PhKgamma, Ada3, Ost48, CG10431, Samtor, FBgn0038035, CG18731,
Ire1, beta'COP, RpL41, FLASH, CG3594, CG7953, Fitm, Aven, CG9875, cib, Glg1, Cht11, Gapvd1, Sid, Hinfp, FBgn0036660, sut3, CG34348, FBgn0035707, CtsB, Fim, CG42340, CNPYb, CG9961, FBgn0261593,
Cds, HPS1, LanA, CHMP2B, CG12134, poe, Idh, CG10459, CG1161, FBgn0019948, CG7394, Vml, CG16734, Surf1, CalpA, mthl15, Argk2, mus301, CG34425, RASSF8, Nup188, CG7565, Polr1H, ste24a, CG33111,
Tim17b2, sll, Lztr1, CG33523, CG14269, Smyd4-4, CG8927, CIAPIN1, Mef2, CG12236, JTBR, RpL26, ath, CG4456, CG9328, CG33172, CG4793, mRpL11, CG31548, GstO1, CG2818, CG13367, Tsp42Ea, Vps13B, pirk,
CG8042, dnc, Sans, Sf3b2, Rac1, Non3, Tmhs, CG7148, Shark, FBgn0034967, galectin, slmb, Fili, CG9288, CG6833, Ir10a, halo, EMC2A, CG13733, Tab2, Ho, Orct2, Edg84A, Mon1, CG18273,
CG14635, FBgn0261613, CG32079, CG10366, msl-2, CG9449, CG13123, Gr58c, CG14817, eIF3i, wor, Srp54k, Tsp33B, CG10185, Cyp40, nAChRbeta3, CG3078, c12.1, krz, CG8668, Pof, Spg7, CG4820, FBgn0000497, amx,
CG11961, CG31974, blp, CG3349, DnaJ-60, CG30392, Dcp-1, sinah, Pex16, Ravus, Rip11, Rint1, ca, Sgf29, gem, CG6693, CG6283, Tdg, CG12490, PIG-K, Srp19, CG13605, CG8944, Acat1, Dcps,
Ubi-p63E, Ranbp21, CG7912, obst-G, CG17721, CG31368, Ino80, Rep, Rad17, Prosap, Rab3-GAP, ITP, zpg, Nup160, Srp14, FBgn0033059, aurA, asun, Poxm, Dredd, Cad74A, CG11790, CG17283, CG3163, Usp12-46,
Ufl1, Pburs, CG15213, Cyt-b5, CG7646, Pex6, CG10979, CG6204, FBgn0037645, Suv3, eIF5B, Pepck2, Rpp20, Amacr, Asph, Sting, CG15233, CG4935, Vps20, Paf-AHalpha, CG17612, CG7943, CG3829, Pmvk, CG33964,
CG5790, CG17991, CG13062, CG34295, CG9577, CG3611, Gug, Itgbn, bab1, CG14229, Psc, for, CG6428, Spf45, CG32801, nero, CG3198, CG31957, lncRNA:CR34052, CG15916, PGAP5, CG1607, CG17896, janB, Hacd2,
CG5885, CG5446, drk, pav, lbm, Acp26Ab, Ptp61F, RpS17, CG3430, twy, Tom7, CG14324, Ass, CG9951, CG2201, RpS3, CG8187, rho-7, CG10139, disp, fs(1)Yb, Not11, Rif1, Hem, Cyp6a23,
Nek2, CG12003, O-fut1, tra2, CG18636, CG2186, Uba4, Nadk2, Mo25, Sry-alpha, CG3690, Usp32, xit, CG16787, Gnptab, sau, IFT57, ZIPIC, Men-b, FBgn0027885, Cdc5, CG9410, CG2865, CG8950, att-ORFB,
CG10405, CG12016, CG8908, PAN2, CG15531, CG7156, nonA-l, pigeon, Ir48c, CG6891, CG15012, Rab14, Cyp4d14, Topors, CG13392, CG31687, Pbp45, ps, l(3)07882, eIF3a, GstD7, Tbc1d8-9, CG17271, bou, Ptp99A,
CG4424, Ttc19, CG8501, Tmem43, CG12795, CG9663, Paics, CG10674, Syx17, conv, DUBAI, FBgn0035195, CG11263, ND-B8, CG5188, Pcl, CadN, ana2, mdlc, Orc3, holn1, CG13653, CG3223, Gr58b, CG1750,
CG5039, mip40, Irc, retn, Madm, cyst, CG7025, CASK, Nup214, Vps29, CG1092, Atg4a, beag, stg, MFS14, Sod2, CG10209, Mtch, CG6931, S, CG33769, Atu, CG7079, CG1896, CG33986,
Acbp2, Scsalpha1, vers, Or69a, RagA-B, PolE2, CG12849, Nedd8, SLIRP1, hng1, Hmgcl, CG6144, HUWE1, CG11696, mat, FBgn0029899, Fkbp12, CG4459, CG2889, Nin, Elba1, RpS28b, CG6733, FucTC, Rpp21,
CG12935, IntS9, CG13484, CG31683, CG5098, Targ3, E(spl)malpha-BFM, Vps26, CG31523, eEFSec, FBgn0033466, loaf, CG34133, CG5104, Sp1, RNaseZ, PIG-C, RIOK2, GstE5, CG31821, Ice2, muskelin, Aplip1, fzo, FBgn0053199,
CG7044, CG11964, CG14050, CG11563, lgs, Akap200, side-VII, Cpr78E, CG11593, Oda, FBgn0261014, mRpL9, NTPase, Jhbp3, pie, FBgn0003328, MTF-1, CG3548, Atpalpha, CG32161, rin, Fntb, Ptx1, FBgn0037010, trh,
Dyrk2, CG11007, CG33502, Ube4B, Kdm4A, Rbf, AANATL5, Zn72D, EloB, CG5828, tomboy40, Usp16-45, eIF2Bepsilon, RtcB, CG42724, zda, twr, garz, ND-MNLL, CG4610, Klp10A, FBgn0036998, scaf6, CG12056, Incenp,
san, Rfx, yellow-f2, Sirt2, bchs, Hsp68, Raf, CG5013, CG15498, CG10324, CG7728, Mitofilin, CG4287, Spc25, CG3226, mud, neur, CG7550, CG9447, CG32022, Fem-1, Tengl3, CG11267, Zip88E, CG5861,
CG11151, dnk, CG7065, ATPsynF, Gle1, trp, QIL1, Septin2, DCTN3-p24, CG16812, pds5, ssp2, skd, sp3, Bdbt, CG7130, wuho, Acp29AB, BckdhA, CG32845, RecQ4, CG4884, puf, RpL4, Psf1,
ena, Prp3, rb, Pgant5, CG32445, Slip1, CG11885, TfIIB, Arfip, CG7133, Iswi, phtm, CG5262, SMC3, glo, MED11, PIG-H, PCNA, nmdyn-D7, Zip99C, CG34126, CG13084, Hibch, SMSr, l(2)dtl,
CG1407, CG14014, CG13361, Cul2, Gba1a, CG7988, Gbp1, CG1371, SoxN, CG6180, wake, CG5989, BTBD9, wdb, CG8834, elav, RpL24-like, Son, Prosalpha2, Vtld, CheB93b, Gr93b, Pcyt1, SERCA, Cyp4g1,
Tcs1, Gem3, SPARC, gpp, EMC7, CG11638, GAPcenA, GlnRS, CG6885, CalpC, CAH3, ATPsyngamma, CG3436, Sec61gamma, DNAlig4, CG8475, jar, CG10494, CG5103, CG12224, CG31855, Pex12, CG32986, Gr98b, CG42233,
Ada1-2, S6KL, CG34428, dap, ND-51, odd, Taz, Ror, Cpr, Lamtor5, TBC1D16, CG14443, Fbl6, BthD, Gip, CG3651, DCTN2-p50, lncRNA:CR40172, Adat1, unc-104, eIF4A, CG10353, Acp65Aa, E(spl)m3-HLH, ND-B16.6,
CG17977, CG33511, Chrac-16, Ndc80, ZnT86D, hubl, Golgin84, FBgn0053092, JMJD7, dwg, PGS1, Vps2, CG8155, pns, dgrn, cact, wnd, CG3040, AP-1-2beta, vg, brk, hbn, Msh6, MrgBP, Qsox4,
CG2121, CG10035, CG13430, FucTD, nod, Sem1, Zcchc7, CG2059, CG7739, Syx5, levy, Muted, crn, CG3552, FBgn0031781, btsz, fax, Saysd1, Pak3, CG4970, fwd, Edem2, CG31344, CG8997, msl-1,
Hsp70Ba, shop, AlkB, TrpRS, Usf, scra, Jupiter, CG2701, FBgn0261882, sax, Ir87a, Alp11, CG12535, CG30503, dtn, PICK1, HP4, Slc25A46a, Pdrg1, CG16986, CG6707, cathD, CG5111, RNaseX25, Spps,
Ercc1, CG31751, Thor, Lrr47, scramb2, mtTFB2, CG7556, arr, step, CG42557, CG3085, peb, Tet, Nnk, PIG-X, CG43689, Irp-1A, D2hgdh, Ipo9, emb, CG12766, CG6066, CG10445, CG10013, dysc,
Tao, CG15641, Tsp42Eq, Rtc1, CG18508, Cyp9b2, CG42671, ND-24, CG4709, PolA2, Lk, Bx42, CG3505, Nubpl, CG32706, IFT43, Usp5, Mst89B, CG9294, CG3719, BCL7-like, ValRS, Hacd1, CG31643, dmt,
CG4592, CIA30, Sxl, CG3224, Alg1, RhoGAP92B, RpS28-like, Leash, Wsck, CG14667, Hsp110, maf-S, Obp99a, Dus1, Gr93a, RpS19b, Rpp14a, Cpr64Ab, ast, Inx7, Brf, CG2931, w, M6, Nepl14,
ifc, CG14787, CAP, Snap29, mRpS24, Cyp4e1, spn-B, Mcr, sisA, CG5767, Ndf, Vps60, CG11356, RhoL, Rpe, CG42455, Qtzl, GstS1, CG33301, p23, CG15812, abo, CG30161, cutlet, CG31635,
CG8814, Non1, CG11560, Hs2st, Sps2, Gasp, CG15706, Ythdc1, RpS21, Wnk, CG11089, Csp, Ns1, CG2611, ArgRS, CstF64, SPoCk, Kpc2, CG9393, MED27, CG17294, CG16736, GckIII, MED20, Gbeta5,
Es2, CG3815, CG11788, Alr, CG42304, Shawl, CG18596, Spt3, CG13217, sordd1, tobi, CG9257, gfzf, CG13928, CG10589, Gr66a, ALiX, Asciz, Jhbp2, CG42307, AdipoR, Naa20A, CRAT, CheB93a, mthl10,
CG2145, dbr, Vha14-1, HDAC6, Smug, Gint3, CG31111, por, crm, Miga, CG13630, Pura, Pbp95, Nup93-1, SCaMC, BBS5, Eato, CG15160, Cont, FBgn0005630, CG14835, Hil, Noa36, Ldaf1, DEF8,
trn, bonsai, Myt1, HPS4, ais, mu2, trem, CG3739, tej, Cirl, CG34149, Cnx99A, Dp, RpL8, imd, PpD3, Nipsnap, Rai1, ppk25, ktub, HP1c, gish, Tbc1d22, Nup75, CG8003,
CG13465, mael, link, Cpes, stumps, CG11127, TM9SF3, CG8664, CG33493, CG3301, CG9168, CG30467, Pgk, CG13924, CG31205, fng, PIP5K59B, PIG-L, CG8620, bard, CG31898, Rheb, CG10479, CG2225, CG4730,
CG42518, Alg2, CG8728, Nup43, ArfGAP3, CG14662, nudE, CG32106, Cap-D2, nocte, SmF, CstF50, Dhc36C, msb1l, Atg2, thoc5, CG17202, Csgalnact, Pdk1, CG5938, Oatp58Da, ND-42, CG6665, nxf2, Mgat3
